A lipid-related gene of Rattus norvegicus (LIPID MAPS Proteome Database).

KEGG pathways: Legionellosis
GO function: ATP binding (IEA); protein serine/threonine kinase activity (IEA); protein tyrosine kinase activity (IEA)
GO process: peptidyl-serine phosphorylation (IEA); peptidyl-threonine phosphorylation (IEA); protein autophosphorylation (IEA); regulation of RNA splicing (IEA)
GO component: cytoplasm (IDA); nucleus (IEA)
Domains: Protein kinase domain; Protein kinase, ATP binding site; Protein kinase-like domain; Serine/threonine-protein kinase, active site; Serine/threonine/dual specificity protein kinase, catalytic domain

This is Clk1, CDC-like kinase 1 (Rattus norvegicus).